MNXR160417: Formation of 1-Lignocericylglycerophosphocholine (24:0), Lysopc A C24 by Phospholipase A2

Reaction: 1-tetracosanoyl-sn-glycero-3-phosphocholine + R total 2 position = phosphatidylcholine(1+) + H2O
Not balanced or not checked.

The same reaction in each source database:
- BiGG PCHOLN24_HSPLA2 (Formation of 1-Lignocericylglycerophosphocholine (24:0), Lysopc A C24 by Phospholipase A2): H+ + R total 2 position + 1-Lignocericylglycerophosphocholine (24:0), Lysopc A C24 = H2O H2O + Phosphatidylcholine (homo sapiens)
